Proposed model for the role of lauric and myristic acids with PsrA at a higher level of regulation of pathogenicity in P
Tetradecanoic Acids With Anti-Virulence Properties Increase the Pathogenicity of Pseudomonas aeruginosa in a Murine Cutaneous Infection Model. Martha María Juárez-Rodríguez, et al. Front Cell Infect Microbiol. 2020;10:597517. PMC7876447, F5

Proposed model for the role of lauric and myristic acids with PsrA at a higher level of regulation of pathogenicity in P. aeruginosa. (A) In late logarithmic growth phase PsrA binds to the promoters of fadBA5 and PA056, repressing β-oxidation through the fadBA5 pathway (; ; ) and allowing the synthesis of PQS by blocking the expression of FadE (). Similarly, PsrA maintains a negative self-regulation over its psrA promoter region (), but positively regulates rpoS transcription which prevents early activation of Rhl and Las QS systems (; ). In this scenario, PsrA maintains a positive regulation over the exsCEBA operon needed to transcribe the T3SS genes () and for the secretion of ExoU, a lipase that will favor an increase in the concentration of lauric and myristic acids in the microenvironment of the host cell saponifiable lipids (). (B) We suggest that an increase in the concentration of lauric and myristic acids (signal molecules) in the stationary phase will favor the formation of a PsrA-LCFA complex that removes the repression of the fadBA5, PA056, and rpoS promoter regions (; ; ), activating β-oxidation through the fadBA5 pathway and the production of virulence factors regulated by the Rhl and Las QS systems (; ). Meanwhile the PsrA-LCFA complex prevents the binding of PsrA with the promoter region of exsCEBA stopping the transcription of the T3SS genes (). At this stage, some microenvironment or host factors (e.g., an unknown activator) could reactivate expression of the T3SS.
